Reaction: (7R)-7-aminocephalosporanate (MNXM4186) + H2O (WATER) = Substituted beta-amino acid (MNXM740674)
Not balanced or not checked.
Compounds:
- (7R)-7-aminocephalosporanate (MNXM4186; chebi:58501), C10H12N2O5S, charge 0, SMILES CC(=O)OCC1=C(C(=O)[O-])N2C(=O)[C@@H]([NH3+])[C@H]2SC1
- H2O (WATER; mnx:WATER), H2O, charge 0, SMILES [H]O[H]
- Substituted beta-amino acid (MNXM740674; sabiorkM:6865)

The same reaction in each source database:
- SABIO-RK: H2O + 7-Aminocephalosporanic acid = Substituted beta-amino acid

Names: beta-lactamase
EC numbers: 3.5.2.6 (beta-lactamase)
Source identifiers: SABIO-RK 10028
MetaNetX MNXR129372
